Organism: Eschscholzia californica (California poppy)

Sub-pathway: (S)-reticuline from (S)-norcoclaurine
Step 3 of 4: (S)-N-methylcoclaurine 3'-hydroxylase isozyme 1, gene CYP80B1, UniProt O64899, EC 1.14.14.102
  (S)-N-methylcoclaurine + reduced [NADPH--hemoprotein reductase] + O2 = (S)-3'-hydroxy-N-methylcoclaurine + oxidized [NADPH--hemoprotein reductase] + H2O + H(+) [RHEA:16649] PMID:9681018
  Cofactors: heme
  Location: Endoplasmic reticulum membrane; Single-pass membrane protein. Microsome membrane; Single-pass membrane protein
  Function: 3'-hydroxylation of (S)-N-methylcoclaurine.
Step 3 of 4: (S)-N-methylcoclaurine 3'-hydroxylase isozyme 2, gene CYP80B2, UniProt O64900, EC 1.14.14.102
  (S)-N-methylcoclaurine + reduced [NADPH--hemoprotein reductase] + O2 = (S)-3'-hydroxy-N-methylcoclaurine + oxidized [NADPH--hemoprotein reductase] + H2O + H(+) [RHEA:16649]
  Cofactors: heme
  Location: Endoplasmic reticulum membrane; Single-pass membrane protein. Microsome membrane; Single-pass membrane protein

Pathway: (S)-reticuline biosynthesis (alkaloid biosynthesis) in Eschscholzia californica (California poppy).
